A drug

## Properties
Formula: C13H19NO. HCl
Exact mass: 241.1233
Mol weight: 241.76

## Efficacy
Appetite suppressant

## Targets
SLC6A2 (NAT1)
SLC6A3 (DAT1)

## Pathways of the targets
Synaptic vesicle cycle (hsa04721)
Dopaminergic synapse (hsa04728)

## Class
Gastrointestinal agent
DG01705  Anoretic
DG01704  Phenethylamine anorexic

The drug described above: Diethylpropion hydrochloride (USP)
KEGG drug D03801
Also called: Tenuate (TN)

## Products
DIETHYLPROPION (Chartwell RX), DIETHYLPROPION HYDROCHLORIDE (A-S Medication Solutions), DIETHYLPROPION HYDROCHLORIDE (A-S Medication Solutions), DIETHYLPROPION HYDROCHLORIDE (A-S Medication Solutions), DIETHYLPROPION HYDROCHLORIDE (Bryant Ranch Prepack), DIETHYLPROPION HYDROCHLORIDE (Bryant Ranch Prepack), DIETHYLPROPION HYDROCHLORIDE (Bryant Ranch Prepack), DIETHYLPROPION HYDROCHLORIDE (Calvin Scott &), DIETHYLPROPION HYDROCHLORIDE (Calvin Scott &), DIETHYLPROPION HYDROCHLORIDE (KVK-TECH), DIETHYLPROPION HYDROCHLORIDE (Lannett Company), DIETHYLPROPION HYDROCHLORIDE (Lannett Company), DIETHYLPROPION HYDROCHLORIDE (Martek Pharmacal), DIETHYLPROPION HYDROCHLORIDE (NuCare Pharmaceuticals), DIETHYLPROPION HYDROCHLORIDE (NuCare Pharmaceuticals), DIETHYLPROPION HYDROCHLORIDE (NuCare Pharmaceuticals), DIETHYLPROPION HYDROCHLORIDE (OMNIVIUM PHARMACEUTICALS LLC.), DIETHYLPROPION HYDROCHLORIDE (PD-Rx Pharmaceuticals), DIETHYLPROPION HYDROCHLORIDE (PD-Rx Pharmaceuticals), DIETHYLPROPION HYDROCHLORIDE (PD-Rx Pharmaceuticals), DIETHYLPROPION HYDROCHLORIDE (Proficient Rx LP), DIETHYLPROPION HYDROCHLORIDE (Proficient Rx LP), DIETHYLPROPION HYDROCHLORIDE ER (Chartwell RX), DIETHYLPROPION HYDROCHLORIDE ER (Directrx)

## Classification
Anatomical Therapeutic Chemical (ATC) classification > A ALIMENTARY TRACT AND METABOLISM > A08 ANTIOBESITY PREPARATIONS, EXCL. DIET PRODUCTS > A08A ANTIOBESITY PREPARATIONS, EXCL. DIET PRODUCTS > A08AA Centrally acting antiobesity products > A08AA03 Amfepramone
USP drug classification > Anti-Obesity Agents > Diethylpropion
Drug groups > Gastrointestinal agent > DG01705  Anoretic > DG01704  Phenethylamine anorexic > DG00104  Amfepramone
Target-based classification of drugs > Transporters > Solute carrier family > SLC6 > SLC6A2 (NAT1)
Target-based classification of drugs > Transporters > Solute carrier family > SLC6 > SLC6A3 (DAT1)

## Comment
Diethylpropion is called Amfepramone in INN.
ATC code: A08AA03
Chemical structure group: DG00104
Product (DG00104): D03801<US>

## Cross-references
CAS: 134-80-5
PubChem: 17397889
LigandBox: D03801
NIKKAJI: J472.997H
